SLC25A11: innate immunity interactions
Curated in InnateDB. Organism: Homo sapiens.

ADRB2 interacts with SLC25A11 (physical association). coimmunoprecipitation, epithelial cell, embryonic kidney cell line, PMID 23798571; affinity chromatography technology, PMID 23798571
BMI1 interacts with SLC25A11 (physical association). coimmunoprecipitation, epithelial cell, prostate gland, PMID 24457600; affinity chromatography technology, PMID 24457600
RNF2 interacts with SLC25A11 (physical association). anti bait coimmunoprecipitation, epithelial cell, prostate gland, PMID 24457600; affinity chromatography technology, PMID 24457600
SUZ12 interacts with SLC25A11 (physical association). anti bait coimmunoprecipitation, epithelial cell, prostate gland, PMID 24457600; affinity chromatography technology, PMID 24457600